MNXR198496: (2E,6E)-farnesyl-diphosphate:isopentenyl-diphosphate farnesyltranstransferase (adding 5 isopentenyl units)

Reaction: 5 diphosphate + all-trans-octaprenyl diphosphate = (2E,6E)-farnesyl diphosphate + 5 isopentenyl diphosphate
Mass and charge balanced.
EC numbers: 2.5.1.90 (all-trans-octaprenyl-diphosphate synthase)

The same reaction in each source database:
- KEGG R09248 ((2E,6E)-farnesyl-diphosphate:isopentenyl-diphosphate farnesyltranstransferase (adding 5 isopentenyl units)): trans,trans-Farnesyl diphosphate + 5 Isopentenyl diphosphate <=> all-trans-Octaprenyl diphosphate + 5 Diphosphate
- MetaCyc RXN-8992: (2E,6E)-farnesyl diphosphate + 5 3-methylbut-3-en-1-yl diphosphate => all-trans-octaprenyl diphosphate + 5 diphosphate
- Rhea 27798: 5 isopentenyl diphosphate + (2E,6E)-farnesyl diphosphate = all-trans-octaprenyl diphosphate + 5 diphosphate
- ModelSEED rxn09037 ((2E,6E)-farnesyl-diphosphate:isopentenyl-diphosphate farnesyltranstransferase (adding 5 isopentenyl units); Octaprenyl pyrophosphate synthase; Octaprenylpyrophosphatesynthase; R09248; all-trans-octaprenyl-diphosphate synthase; octaprenyl pyrophosphate synthetase; octaprenyl-diphosphate synthase; polyprenylpyrophosphate synthetase; terpenoidallyltransferase; terpenyl pyrophosphate synthetase; trans-heptaprenyltranstransferase; trans-prenyltransferase): 5 Isopentenyldiphosphate + Farnesyldiphosphate = 5 PPi + 5 H+ + Farnesylfarnesylgeraniol
- ModelSEED rxn28413 (trans-heptaprenyltranstransferase; (2E,6E)-farnesyl-diphosphate:isopentenyl-diphosphate farnesyltranstransferase (adding 5 isopentenyl units); Octaprenyl pyrophosphate synthase; Octaprenylpyrophosphatesynthase; RXN-8992.d; all-trans-octaprenyl-diphosphate synthase; octaprenyl pyrophosphate synthetase; octaprenyl-diphosphate synthase; polyprenylpyrophosphate synthetase; terpenoidallyltransferase; terpenyl pyrophosphate synthetase; trans-prenyltransferase): 5 Isopentenyldiphosphate + Farnesyldiphosphate = 5 PPi + 5 H+ + Farnesylfarnesylgeraniol
- ModelSEED rxn28414 (trans-heptaprenyltranstransferase; (2E,6E)-farnesyl-diphosphate:isopentenyl-diphosphate farnesyltranstransferase (adding 5 isopentenyl units); Octaprenyl pyrophosphate synthase; Octaprenylpyrophosphatesynthase; RXN-8992.r; all-trans-octaprenyl-diphosphate synthase; octaprenyl pyrophosphate synthetase; octaprenyl-diphosphate synthase; polyprenylpyrophosphate synthetase; terpenoidallyltransferase; terpenyl pyrophosphate synthetase; trans-prenyltransferase): 5 Isopentenyldiphosphate + Farnesyldiphosphate = 5 PPi + 5 H+ + Farnesylfarnesylgeraniol
- ModelSEED rxn37386 (octaprenyl pyrophosphate synthetase; (2E,6E)-farnesyl-diphosphate:isopentenyl-diphosphate farnesyltranstransferase (adding 5 isopentenyl units); Octaprenyl pyrophosphate synthase; Octaprenylpyrophosphatesynthase; RXN-8992.c; all-trans-octaprenyl-diphosphate synthase; octaprenyl-diphosphate synthase; polyprenylpyrophosphate synthetase; terpenoidallyltransferase; terpenyl pyrophosphate synthetase; trans-heptaprenyltranstransferase; trans-prenyltransferase): 5 Isopentenyldiphosphate + Farnesyldiphosphate = 5 PPi + 5 H+ + Farnesylfarnesylgeraniol
